# DNA damage checkpoint protein
KEGG ortholog K06663
Symbol: DDC1

Pathways:
- Cell cycle - yeast (map04111)
- Meiosis - yeast (map04113)

Functional classification:
- KEGG Orthology (KO) > Brite Hierarchies > Protein families: genetic information processing > DNA repair and recombination proteins
- DNA repair and recombination proteins > Eukaryotic type > Check point factors > Rad17-Mec3-Ddc1 complex

Genes in model organisms:
- Saccharomyces cerevisiae (budding yeast): DDC1

References:
- Majka J and Burgers PM. Function of Rad17/Mec3/Ddc1 and its partial complexes in the DNA damage checkpoint. DNA Repair (Amst) 4:1189-94 (2005) doi:10.1016/j.dnarep.2005.07.008
